An enzyme class
Reactions measured:
- L-Xylulose 1-phosphate <-> Glycerone phosphate + Glycolaldehyde
- L-Rhamnulose 1-phosphate <-> Glycerone phosphate + L-Lactaldehyde

EC 4.1.2.19, rhamnulose-1-phosphate aldolase (SABIO-RK enzyme)
Other names: L-rhamnulose-1-phosphate (S)-lactaldehyde-lyase (glycerone-phosphate-forming); rhamnulose phosphate aldolase; L-rhamnulose 1-phosphate aldolase; L-rhamnulose-phosphate aldolase; L-rhamnulose-1-phosphate lactaldehyde-lyase
Class: Lyases > Carbon-carbon lyases > Aldehyde-lyases